(3S)-3-hydroxybutanoyl-CoA + NAD(+) = acetoacetyl-CoA + NADH + H(+)
Rhea reaction RHEA:30799

Left side:
- (3S)-3-hydroxybutanoyl-CoA [(S)-3-hydroxybutanoyl-CoA(4−)]: CHEBI:57316; formula C25H38N7O18P3S, charge -4; SMILES C[C@H](O)CC(=O)SCCNC(=O)CCNC(=O)[C@H](O)C(C)(C)COP(=O)([O-])OP(=O)([O-])OC[C@H]1O[C@@H](n2cnc3c(N)ncnc32)[C@H](O)[C@@H]1OP(=O)([O-])[O-]
- NAD(+) [NAD(1−)]: CHEBI:57540; formula C21H26N7O14P2, charge -1; SMILES NC(=O)c1ccc[n+]([C@@H]2O[C@H](COP(=O)([O-])OP(=O)([O-])OC[C@H]3O[C@@H](n4cnc5c(N)ncnc54)[C@H](O)[C@@H]3O)[C@@H](O)[C@H]2O)c1
Right side:
- acetoacetyl-CoA [acetoacetyl-CoA(4−)]: CHEBI:57286; formula C25H36N7O18P3S, charge -4; SMILES CC(=O)CC(=O)SCCNC(=O)CCNC(=O)[C@H](O)C(C)(C)COP(=O)([O-])OP(=O)([O-])OC[C@H]1O[C@@H](n2cnc3c(N)ncnc32)[C@H](O)[C@@H]1OP(=O)([O-])[O-]
- NADH [NADH(2−)]: CHEBI:57945; formula C21H27N7O14P2, charge -2; SMILES NC(=O)C1=CN([C@@H]2O[C@H](COP(=O)([O-])OP(=O)([O-])OC[C@H]3O[C@@H](n4cnc5c(N)ncnc54)[C@H](O)[C@@H]3O)[C@@H](O)[C@H]2O)C=CC1
- H(+) [hydron]: CHEBI:15378; formula H, charge 1; SMILES [H+]
Reaction SMILES (left to right): C[C@H](O)CC(=O)SCCNC(=O)CCNC(=O)[C@H](O)C(C)(C)COP(=O)([O-])OP(=O)([O-])OC[C@H]1O[C@@H](N2C=NC3=C2N=CN=C3N)[C@H](O)[C@@H]1OP(=O)([O-])[O-].NC(=O)C1=CC=C[N+]([C@@H]2O[C@H](COP(=O)([O-])OP(=O)([O-])OC[C@H]3O[C@@H](N4C=NC5=C4N=CN=C5N)[C@H](O)[C@@H]3O)[C@@H](O)[C@H]2O)=C1>>CC(=O)CC(=O)SCCNC(=O)CCNC(=O)[C@H](O)C(C)(C)COP(=O)([O-])OP(=O)([O-])OC[C@H]1O[C@@H](N2C=NC3=C2N=CN=C3N)[C@H](O)[C@@H]1OP(=O)([O-])[O-].NC(=O)C1=CN([C@@H]2O[C@H](COP(=O)([O-])OP(=O)([O-])OC[C@H]3O[C@@H](N4C=NC5=C4N=CN=C5N)[C@H](O)[C@@H]3O)[C@@H](O)[C@H]2O)C=CC1.[H+]
Status: approved, chemically balanced.
Gene Ontology function: GO:0003857 (3S)-3-hydroxyacyl-CoA dehydrogenase (NAD+) activity
Cross-references: Reactome R-HSA-77312.4; KEGG R01975; MetaCyc RXN-11662
Specific form of: a short-chain (3S)-3-hydroxyacyl-CoA + NAD(+) = a short-chain 3-oxoacyl-CoA + NADH + H(+) (RHEA:78923)

Enzymes curated in Swiss-Prot (11 proteins, 7 organisms):
- Arabidopsis thaliana (Mouse-ear cress): MFP2, Peroxisomal fatty acid beta-oxidation multifunctional protein MFP2 (Q9ZPI5; physiological direction left-to-right; experimental; PMID:20463021); AIM1, Peroxisomal fatty acid beta-oxidation multifunctional protein AIM1 (Q9ZPI6; physiological direction left-to-right; experimental; PMID:20463021)
- Drosophila melanogaster (Fruit fly): scu, 3-hydroxyacyl-CoA dehydrogenase type-2 (O18404; physiological direction left-to-right and right-to-left; experimental; PMID:12917011)
- Homo sapiens (Human): HADH, Hydroxyacyl-coenzyme A dehydrogenase, mitochondrial (Q16836; experimental; PMID:10231530, PMID:16725361); HSD17B10, 3-hydroxyacyl-CoA dehydrogenase type-2 (Q99714; physiological direction left-to-right and right-to-left; experimental; PMID:10600649, PMID:12917011, PMID:9553139, PMID:25925575)
- Sus scrofa (Pig): HADH, Hydroxyacyl-coenzyme A dehydrogenase, mitochondrial (P00348; experimental; PMID:2817332)
- Bos taurus (Bovine): HSD17B10, 3-hydroxyacyl-CoA dehydrogenase type-2 (O02691; physiological direction left-to-right and right-to-left; by similarity)
- Mus musculus (Mouse): Hsd17b10, 3-hydroxyacyl-CoA dehydrogenase type-2 (O08756; physiological direction left-to-right and right-to-left; by similarity); Hadh, Hydroxyacyl-coenzyme A dehydrogenase, mitochondrial (Q61425; by similarity)
- Rattus norvegicus (Rat): Hsd17b10, 3-hydroxyacyl-CoA dehydrogenase type-2 (O70351; physiological direction left-to-right and right-to-left; by similarity); Hadh, Hydroxyacyl-coenzyme A dehydrogenase, mitochondrial (Q9WVK7; by similarity)

Literature: PMID:10231530, PMID:20463021
